Organism: Homo sapiens

Complexes listed under this subunit:
- [this subunit] x2 [PDB; PDB:2voo, PDB:2vod, PDB:2von, PDB:1zh5, PDB:1yty]

Subunit: SSB